Pathway figure: Hypoxic microenvironment in cancer: molecular mechanisms and therapeutic interventions
Paper: Hypoxic microenvironment in cancer: molecular mechanisms and therapeutic interventions. Zhou Chen, et al. Signal Transduct Target Ther. 2023;8:70. PMC9935926, F7
Possible Homo sapiens genes, matched automatically to the figure's text: PGP, OLFM4, BNIP3, TGFA, EGFR
Possible Mus musculus genes, matched automatically to the figure's text: Pgp, Olfm4, Hif1a, Bnip3, Tgfa, Egfr

Caption: Hypoxia enhances tumor chemotherapy resistance. IL-6 stimulates HIF-1α expression, which increases PGP expression through upregulation of miR-27a. Chemotherapeutic agents are transported by HIF-1α-induced intracellular MRP1 and excreted from cells via PGP and BCRP. HIF-1α induces OLFM4 to enhance cancer cell chemoresistance. HIF-1α enhances chemotherapeutic resistance in cancer cells by promoting PKM1, enhancing mitochondrial OXPHOS. Under hypoxic conditions, cancer cells induce enhanced autophagy and inhibit the chemotherapeutic drug-induced BNIP3 death pathway to resist drug toxicity. HIF-1α synergizes with TGF-β to promote GLI2 expression through SMAD3, inducing cancer cell stemness and chemoresistance. HIF-2α upregulation promotes the ability of hypoxic cancer cells to resist drug toxicity by activating the TGF-α/EGFR pathway and COX-2. In addition, CDD and SLC play important roles in the drug resistance of cancer cells, the effect of hypoxic conditions on CDD and SLC is unclear
